Tetrahydropteroyltri-L-glutamate
KEGG compound C04144
Also called: (6S)-H4PteGlu3

Properties:
- Formula: C29H37N9O12
- Exact mass: 703.2562
- Mol weight: 703.66

Reactions:
- 5-Methyltetrahydropteroyltri-L-glutamate + L-Homocysteine <=> Tetrahydropteroyltri-L-glutamate + L-Methionine (R04405, EC 2.1.1.14)
- Selenohomocysteine + 5-Methyltetrahydropteroyltri-L-glutamate <=> L-Selenomethionine + Tetrahydropteroyltri-L-glutamate (R09365, EC 2.1.1.13, 2.1.1.14)

Cross-references:
- PubChem: 6829
- ChEBI: 17420
- PDB-CCD: 39S[PDBj]
- J-GLOBAL: J2.747.003C
